sodium arsenite (part 13 of 17)
Rattus norvegicus, Comparative Toxicogenomics Database, MeSH C017947

- sodium arsenite results in increased membrane lipid catabolic process, in Plasma (PMID 20851731)
- sodium arsenite results in increased membrane lipid catabolic process, in Erythrocytes (PMID 20851731)
- sodium arsenite results in increased membrane lipid catabolic process, in Hepatocytes, Cell Line (PMID 20028703)
- sodium arsenite results in increased membrane lipid catabolic process, in Lung (PMID 24368942)
- sodium arsenite results in increased membrane lipid catabolic process, in Pancreas (PMID 16111841, 24620584)
- sodium arsenite results in increased membrane lipid catabolic process, in Brain (PMID 20633106)
- sodium arsenite results in increased membrane lipid catabolic process, in Aorta, Thoracic (PMID 19943121)
- sodium arsenite results in increased membrane lipid catabolic process, in Serum (PMID 19943121)
- Taurine inhibits the reaction [sodium arsenite results in increased membrane lipid catabolic process], in Kidney (PMID 19672740)
- 4,4',4''-(4-propyl-((1)H)-pyrazole-1,3,5-triyl) tris-phenol inhibits the reaction [[sodium arsenite results in increased abundance of Arsenic] which results in decreased memory], in Hippocampus, Neurons (PMID 35993674)
- benzyloxycarbonylvalyl-alanyl-aspartyl fluoromethyl ketone inhibits the reaction [[sodium arsenite results in increased abundance of Arsenic] which results in decreased memory], in Hippocampus, Neurons (PMID 35993674)
- IL1RN protein inhibits the reaction [[sodium arsenite results in increased abundance of Arsenic] which results in decreased memory], in Hippocampus, Neurons (PMID 35993674)
- Lithium Chloride inhibits the reaction [[sodium arsenite results in increased abundance of Arsenic] which results in decreased memory], in Hippocampus, Neurons (PMID 35993674)
- sodium arsenite affects memory (PMID 30051311)
- sodium arsenite results in decreased memory, in Brain (PMID 38578163)
- [sodium arsenite results in increased abundance of Arsenic] which results in decreased memory, in Hippocampus, Neurons (PMID 35993674)
- Vitamin E inhibits the reaction [[sodium arsenite results in increased abundance of Arsenic] which results in decreased memory] (PMID 29233033)
- sodium arsenite results in decreased metal ion homeostasis, in Spleen (PMID 28007638)
- [sodium arsenite results in decreased metal ion homeostasis] which results in decreased abundance of Copper, in Spleen (PMID 28007638)
- [sodium arsenite results in decreased metal ion homeostasis] which results in increased abundance of Calcium, in Spleen (PMID 28007638)
- [sodium arsenite results in decreased metal ion homeostasis] which results in increased abundance of Iron, in Spleen (PMID 28007638)
- [sodium arsenite results in decreased metal ion homeostasis] which results in increased abundance of Zinc, in Spleen (PMID 28007638)
- Ascorbic Acid inhibits the reaction [sodium arsenite results in increased micronucleus organization], in Bone Marrow Cells (PMID 29736388)
- chrysin inhibits the reaction [sodium arsenite results in increased micronucleus organization], in Bone Marrow Cells (PMID 29308674)
- Plant Extracts inhibits the reaction [sodium arsenite results in increased micronucleus organization], in Bone Marrow Cells (PMID 29736388)
- sodium arsenite results in increased micronucleus organization, in Bone Marrow Cells (PMID 29308674, 29736388)
- sodium arsenite results in decreased mitochondrial DNA replication, in Brain (PMID 27425645)
- [sodium arsenite results in decreased mitochondrial DNA replication] which results in decreased abundance of COX1 gene, in Brain (PMID 27425645)
- sodium arsenite results in decreased mitochondrial electron transport, cytochrome c to oxygen, in Corpus Striatum, Mitochondria (PMID 25179238)
- sodium arsenite results in decreased mitochondrial electron transport, cytochrome c to oxygen, in Brain, Mitochondria (PMID 25764338)
- sodium arsenite results in decreased mitochondrial electron transport, NADH to ubiquinone, in Corpus Striatum, Mitochondria (PMID 25179238)
- sodium arsenite results in decreased mitochondrial electron transport, succinate to ubiquinone, in Corpus Striatum, Mitochondria (PMID 25179238)
- sodium arsenite results in decreased mitochondrial electron transport, succinate to ubiquinone, in Brain, Mitochondria (PMID 25764338)
- sodium arsenite results in decreased mitochondrial electron transport, ubiquinol to cytochrome c, in Corpus Striatum, Mitochondria (PMID 25179238)
- Curcumin inhibits the reaction [sodium arsenite results in decreased mitochondrial membrane organization], in Corpus Striatum (PMID 27966075)
- sodium arsenite results in decreased mitochondrial membrane organization, in Corpus Striatum (PMID 27966075)
- sodium arsenite affects mitochondrion organization, in Liver, Mitochondria (PMID 35227329)
- sodium arsenite results in decreased mitochondrion organization, in Brain (PMID 27425645)
- sodium arsenite results in decreased mitochondrion organization, in Lung, Epithelium (PMID 34673086)
- Ellagic Acid inhibits the reaction [sodium arsenite results in decreased motor behavior] (PMID 29455002)
- sodium arsenite results in decreased motor behavior (PMID 29455002)
- sodium arsenite results in decreased myelination, in Corpus Striatum (PMID 27966075)
- 3,4-dihydroxyphenylethanol inhibits the reaction [sodium arsenite results in decreased NADH dehydrogenase (ubiquinone) activity], in Brain, Mitochondria (PMID 28225195)
- coenzyme Q10 inhibits the reaction [sodium arsenite results in decreased NADH dehydrogenase (ubiquinone) activity], in Heart, Mitochondria (PMID 27174133)
- Curcumin inhibits the reaction [sodium arsenite results in decreased NADH dehydrogenase (ubiquinone) activity], in Brain, Frontal Lobe (PMID 24952339)
- Curcumin inhibits the reaction [sodium arsenite results in decreased NADH dehydrogenase (ubiquinone) activity], in Brain, Hippocampus (PMID 24952339)
- Curcumin inhibits the reaction [sodium arsenite results in decreased NADH dehydrogenase (ubiquinone) activity], in Corpus Striatum, Mitochondria (PMID 27966075)
- naringin inhibits the reaction [sodium arsenite results in decreased NADH dehydrogenase (ubiquinone) activity], in Heart, Mitochondria (PMID 27174133)
- sodium arsenite results in decreased NADH dehydrogenase (ubiquinone) activity, in Brain, Frontal Lobe (PMID 24952339)
- sodium arsenite results in decreased NADH dehydrogenase (ubiquinone) activity, in Brain, Hippocampus (PMID 24952339)
- sodium arsenite results in decreased NADH dehydrogenase (ubiquinone) activity, in Liver, Mitochondria (PMID 26767369)
- sodium arsenite results in decreased NADH dehydrogenase (ubiquinone) activity, in Heart, Mitochondria (PMID 27174133)
- sodium arsenite results in decreased NADH dehydrogenase (ubiquinone) activity, in Brain, Mitochondria (PMID 28225195)
- sodium arsenite results in decreased NADH dehydrogenase (ubiquinone) activity, in Corpus Striatum, Mitochondria (PMID 27966075)
- [sodium arsenite results in increased abundance of Arsenic] which results in decreased NADH dehydrogenase (ubiquinone) activity, in Heart (PMID 37906532)
- sulforaphane inhibits the reaction [[sodium arsenite results in increased abundance of Arsenic] which results in decreased NADH dehydrogenase (ubiquinone) activity], in Heart (PMID 37906532)
- Atorvastatin inhibits the reaction [sodium arsenite results in increased NAD(P)H oxidase H2O2-forming activity], in Aorta (PMID 25218292)
- sodium arsenite results in increased NAD(P)H oxidase H2O2-forming activity, in Aorta (PMID 25218292)
- Ellagic Acid inhibits the reaction [sodium arsenite results in increased necrotic cell death], in Kidney (PMID 29935397)
- Gallic Acid inhibits the reaction [sodium arsenite results in increased necrotic cell death], in Heart (PMID 30472295)
- Hesperidin inhibits the reaction [sodium arsenite results in increased necrotic cell death], in Hepatocytes (PMID 30066062)
- Hesperidin inhibits the reaction [sodium arsenite results in increased necrotic cell death], in Kidney Tubules, Epithelium (PMID 30066062)
- pimagedine inhibits the reaction [sodium arsenite results in increased necrotic cell death], in Liver (PMID 34006163)
- S-methylisothiopseudouronium inhibits the reaction [sodium arsenite results in increased necrotic cell death], in Liver (PMID 34006163)
- [sodium arsenite results in increased abundance of Arsenic] which results in increased necrotic cell death, in Liver (PMID 38229313)
- [sodium arsenite results in increased abundance of Arsenic] which results in increased necrotic cell death, in Heart (PMID 37906532)
- [sodium arsenite results in increased abundance of Arsenic] which results in increased necrotic cell death, in Pancreas, Islets of Langerhans (PMID 39657381)
- sodium arsenite results in increased necrotic cell death, in Heart (PMID 30472295)
- sodium arsenite results in increased necrotic cell death, in Kidney (PMID 29935397)
- sodium arsenite results in increased necrotic cell death, in Uterus (PMID 31199764)
- sodium arsenite results in increased necrotic cell death, in Hepatocytes (PMID 30066062, 38564859)
- sodium arsenite results in increased necrotic cell death, in Kidney Tubules, Epithelium (PMID 30066062)
- sodium arsenite results in increased necrotic cell death, in Liver (PMID 34006163)
- sulforaphane inhibits the reaction [[sodium arsenite results in increased abundance of Arsenic] which results in increased necrotic cell death], in Heart (PMID 37906532)
- sodium arsenite results in decreased negative gravitaxis (PMID 28099871)
- Sodium Fluoride promotes the reaction [sodium arsenite results in decreased negative gravitaxis] (PMID 28099871)
- Ascorbic Acid inhibits the reaction [sodium arsenite affects negative regulation of catalase activity], in Heart (PMID 23194016)
- Ascorbic Acid inhibits the reaction [sodium arsenite affects negative regulation of catalase activity], in Hepatocytes, Cell Line (PMID 20028703)
- Dietary Carbohydrates inhibits the reaction [sodium arsenite affects negative regulation of catalase activity], in Heart (PMID 24368942)
- Dietary Carbohydrates inhibits the reaction [sodium arsenite affects negative regulation of catalase activity], in Lung (PMID 24368942)
- Dietary Carbohydrates inhibits the reaction [sodium arsenite affects negative regulation of catalase activity], in Kidney (PMID 24368942)
- eleostearic acid inhibits the reaction [sodium arsenite affects negative regulation of catalase activity], in Plasma (PMID 20851731)
- eleostearic acid inhibits the reaction [sodium arsenite affects negative regulation of catalase activity], in Liver (PMID 20851731)
- eleostearic acid inhibits the reaction [sodium arsenite affects negative regulation of catalase activity], in Erythrocytes (PMID 20851731)
- Melatonin inhibits the reaction [sodium arsenite affects negative regulation of catalase activity], in Kidney (PMID 16931443)
- Melatonin inhibits the reaction [sodium arsenite affects negative regulation of catalase activity], in Liver (PMID 16931443)
- p-coumaric acid inhibits the reaction [sodium arsenite affects negative regulation of catalase activity], in Heart (PMID 23194016)
- punicic acid inhibits the reaction [sodium arsenite affects negative regulation of catalase activity], in Plasma (PMID 20851731)
- punicic acid inhibits the reaction [sodium arsenite affects negative regulation of catalase activity], in Liver (PMID 20851731)
- punicic acid inhibits the reaction [sodium arsenite affects negative regulation of catalase activity], in Erythrocytes (PMID 20851731)
- sodium arsenite affects negative regulation of catalase activity, in Liver (PMID 16931443, 20851731, 23603382)
- sodium arsenite affects negative regulation of catalase activity, in Heart (PMID 23194016, 24368942)
- sodium arsenite affects negative regulation of catalase activity, in Kidney (PMID 10996542, 16931443, 19672740)
- sodium arsenite affects negative regulation of catalase activity, in Plasma (PMID 20851731)
- sodium arsenite affects negative regulation of catalase activity, in Erythrocytes (PMID 20851731)
- sodium arsenite affects negative regulation of catalase activity, in Hepatocytes, Cell Line (PMID 20028703)
- sodium arsenite affects negative regulation of catalase activity, in Lung (PMID 24368942)
- sodium arsenite results in increased negative regulation of catalase activity, in Liver (PMID 38897041)
- Taurine inhibits the reaction [sodium arsenite affects negative regulation of catalase activity], in Kidney (PMID 19672740)
- zingerone inhibits the reaction [sodium arsenite results in increased negative regulation of catalase activity], in Liver (PMID 38897041)
- sodium arsenite affects negative regulation of cell migration, in Heart, Myoblasts, Cell Line (PMID 15537746)
- Ascorbic Acid inhibits the reaction [sodium arsenite affects negative regulation of cell population proliferation], in Hepatocytes, Cell Line (PMID 20028703)
- sodium arsenite affects negative regulation of cell population proliferation, in Hepatocytes, Cell Line (PMID 20028703)
- sodium arsenite results in increased negative regulation of cell population proliferation, in Hippocampus, Neurons, Cells, Cultured (PMID 29723552)
- Aurintricarboxylic Acid inhibits the reaction [[Polyribonucleotides results in increased RISC complex assembly] promotes the reaction [sodium arsenite results in increased negative regulation of cell-substrate adhesion]], in Kidney Tubules, Proximal, Epithelial Cells, Cell Line (PMID 30404558)
- [Polyribonucleotides results in increased positive regulation of siRNA production] promotes the reaction [sodium arsenite results in increased negative regulation of cell-substrate adhesion], in Kidney Tubules, Proximal, Epithelial Cells, Cell Line (PMID 30404558)
- sodium arsenite affects negative regulation of cell-substrate adhesion, in Heart, Myoblasts, Cell Line (PMID 15537746)
- sodium arsenite results in increased negative regulation of cell-substrate adhesion, in Kidney Tubules, Proximal, Epithelial Cells, Cell Line (PMID 30404558)
- [Acetylcysteine co-treated with Atorvastatin] inhibits the reaction [sodium arsenite results in increased negative regulation of cell volume], in Erythrocytes (PMID 20946910)
- sodium arsenite results in increased negative regulation of cell volume, in Erythrocytes (PMID 20946910)
- sodium arsenite affects negative regulation of dopamine secretion, in Plasma, Mesencephalon (PMID 12883085)
- sodium arsenite affects negative regulation of dopamine secretion, in Plasma, Diencephalon (PMID 12883085)
- Sodium Selenite inhibits the reaction [sodium arsenite affects negative regulation of dopamine secretion], in Plasma (PMID 12883085)
- sodium arsenite affects negative regulation of estradiol secretion, in Plasma (PMID 12883085)
- Sodium Selenite inhibits the reaction [sodium arsenite affects negative regulation of estradiol secretion], in Plasma (PMID 12883085)
- [Methylnitrosourea co-treated with sodium arsenite] results in increased negative regulation of feeding behavior (PMID 38977090)
- sodium arsenite results in increased negative regulation of glutamate metabolic process, in Hippocampus (PMID 29678590)
- [sodium arsenite results in increased negative regulation of glutamate metabolic process] which results in increased abundance of Excitatory Amino Acid Agonists, in Hippocampus (PMID 29678590)
- sodium arsenite results in increased negative regulation of glutathione biosynthetic process, in Liver (PMID 38897041)
- zingerone inhibits the reaction [sodium arsenite results in increased negative regulation of glutathione biosynthetic process], in Liver (PMID 38897041)
- Ascorbic Acid inhibits the reaction [sodium arsenite affects negative regulation of glutathione peroxidase activity], in Heart (PMID 23194016)
- Dietary Carbohydrates inhibits the reaction [sodium arsenite affects negative regulation of glutathione peroxidase activity], in Heart (PMID 24368942)
- Dietary Carbohydrates inhibits the reaction [sodium arsenite affects negative regulation of glutathione peroxidase activity], in Lung (PMID 24368942)
- Dietary Carbohydrates inhibits the reaction [sodium arsenite affects negative regulation of glutathione peroxidase activity], in Kidney (PMID 24368942)
- eleostearic acid inhibits the reaction [sodium arsenite affects negative regulation of glutathione peroxidase activity], in Liver (PMID 20851731)
- eleostearic acid inhibits the reaction [sodium arsenite affects negative regulation of glutathione peroxidase activity], in Plasma (PMID 20851731)
- eleostearic acid inhibits the reaction [sodium arsenite affects negative regulation of glutathione peroxidase activity], in Erythrocytes (PMID 20851731)
- monoisoamyl-2,3-dimercaptosuccinate inhibits the reaction [sodium arsenite affects negative regulation of glutathione peroxidase activity], in Hippocampus (PMID 23644418)
- monoisoamyl-2,3-dimercaptosuccinate inhibits the reaction [sodium arsenite affects negative regulation of glutathione peroxidase activity], in Cerebral Cortex (PMID 23644418)
- monoisoamyl-2,3-dimercaptosuccinate inhibits the reaction [sodium arsenite affects negative regulation of glutathione peroxidase activity], in Cerebellum (PMID 23644418)
- p-coumaric acid inhibits the reaction [sodium arsenite affects negative regulation of glutathione peroxidase activity], in Heart (PMID 23194016)
- punicic acid inhibits the reaction [sodium arsenite affects negative regulation of glutathione peroxidase activity], in Plasma (PMID 20851731)
- punicic acid inhibits the reaction [sodium arsenite affects negative regulation of glutathione peroxidase activity], in Liver (PMID 20851731)
- punicic acid inhibits the reaction [sodium arsenite affects negative regulation of glutathione peroxidase activity], in Erythrocytes (PMID 20851731)
- sodium arsenite affects negative regulation of glutathione peroxidase activity, in Hippocampus (PMID 23644418)
- sodium arsenite affects negative regulation of glutathione peroxidase activity, in Cerebral Cortex (PMID 23644418)
- sodium arsenite affects negative regulation of glutathione peroxidase activity, in Cerebellum (PMID 23644418)
- sodium arsenite affects negative regulation of glutathione peroxidase activity, in Heart (PMID 23194016, 24368942)
- sodium arsenite affects negative regulation of glutathione peroxidase activity, in Liver (PMID 20851731, 24095718, 24620584)
- sodium arsenite affects negative regulation of glutathione peroxidase activity, in Plasma (PMID 20851731)
- sodium arsenite affects negative regulation of glutathione peroxidase activity, in Erythrocytes (PMID 20851731)
- sodium arsenite affects negative regulation of glutathione peroxidase activity, in Lung (PMID 24368942)
- sodium arsenite affects negative regulation of glutathione peroxidase activity, in Kidney (PMID 19672740, 24368942)
- sodium arsenite affects negative regulation of glutathione peroxidase activity, in Pancreas (PMID 24620584)
- sodium arsenite results in increased negative regulation of glutathione peroxidase activity, in Liver (PMID 38897041)
- Taurine inhibits the reaction [sodium arsenite affects negative regulation of glutathione peroxidase activity], in Kidney (PMID 19672740)
- zingerone inhibits the reaction [sodium arsenite results in increased negative regulation of glutathione peroxidase activity], in Liver (PMID 38897041)
- sodium arsenite results in increased negative regulation of histone H3-K9 dimethylation, in Liver (PMID 39746780)
- sodium arsenite results in increased negative regulation of histone H3-K9 methylation, in Liver (PMID 39746780)
- sodium arsenite results in increased negative regulation of insulin secretion involved in cellular response to glucose stimulus, in Insulin-Secreting Cells, Cell Line, Tumor (PMID 35314868)
- sodium arsenite inhibits the reaction [Acetaminophen affects negative regulation of interleukin-1 beta production], in Brain (PMID 24448467)
- sodium arsenite results in increased negative regulation of male gonad development, in Testis (PMID 37757915)
- sodium arsenite affects negative regulation of mitochondrial membrane potential, in Kidney (PMID 19672740)
- Ascorbic Acid inhibits the reaction [sodium arsenite results in increased negative regulation of mitotic cell cycle], in Bone Marrow Cells (PMID 29736388)
- sodium arsenite results in increased negative regulation of mitotic cell cycle, in Bone Marrow Cells (PMID 29736388)
- [sodium arsenite results in decreased degradation of NFKBIA protein] which affects negative regulation of NIK/NF-kappaB signaling, in Pancreas (PMID 17941083)
- [sodium arsenite results in decreased degradation of NFKBIA protein] which affects negative regulation of NIK/NF-kappaB signaling, in Pancreas, Acinar Cells, Cells, Cultured (PMID 17941083)
- Nitroprusside inhibits the reaction [sodium arsenite results in increased negative regulation of nitric oxide biosynthetic process], in Heart, Myocytes, Cardiac, Cell Line (PMID 37120063)
- [sodium arsenite results in increased expression of HSPA8 protein] which affects negative regulation of nitric oxide biosynthetic process (PMID 10216529)
- sodium arsenite results in increased negative regulation of nitric oxide biosynthetic process, in Serum (PMID 37120063)
- sodium arsenite results in increased negative regulation of nitric oxide biosynthetic process, in Heart, Myocytes, Cardiac, Cell Line (PMID 37120063)
- sodium arsenite affects negative regulation of norepinephrine secretion, in Plasma, Mesencephalon (PMID 12883085)
- sodium arsenite affects negative regulation of norepinephrine secretion, in Plasma, Diencephalon (PMID 12883085)
- Sodium Selenite inhibits the reaction [sodium arsenite affects negative regulation of norepinephrine secretion], in Plasma (PMID 12883085)
- sodium arsenite results in decreased negative regulation of peroxidase activity, in Ovary (PMID 12883085)
- sodium arsenite results in decreased negative regulation of peroxidase activity, in Uterus (PMID 12883085)
- Sodium Selenite inhibits the reaction [sodium arsenite results in decreased negative regulation of peroxidase activity], in Ovary (PMID 12883085)
- Sodium Selenite inhibits the reaction [sodium arsenite results in decreased negative regulation of peroxidase activity], in Uterus (PMID 12883085)
- Curcumin inhibits the reaction [sodium arsenite affects negative regulation of phosphatase activity], in Liver (PMID 18809455)
- sodium arsenite affects negative regulation of phosphatase activity, in Liver (PMID 18809455)
- sodium arsenite inhibits the reaction [Acetaminophen affects negative regulation of prostaglandin biosynthetic process], in Brain (PMID 24448467)
- sodium arsenite results in increased negative regulation of steroid biosynthetic process, in Testis (PMID 37757915)
- sodium arsenite results in increased negative regulation of steroid hormone biosynthetic process, in Testis (PMID 29214690)
- Thioctic Acid inhibits the reaction [sodium arsenite results in increased negative regulation of steroid hormone biosynthetic process], in Testis (PMID 29214690)
- Ascorbic Acid inhibits the reaction [sodium arsenite affects negative regulation of superoxide dismutase activity], in Heart (PMID 23194016)
- Ascorbic Acid inhibits the reaction [sodium arsenite affects negative regulation of superoxide dismutase activity], in Hepatocytes, Cell Line (PMID 20028703)
- Dietary Carbohydrates inhibits the reaction [sodium arsenite affects negative regulation of superoxide dismutase activity], in Heart (PMID 24368942)
- Dietary Carbohydrates inhibits the reaction [sodium arsenite affects negative regulation of superoxide dismutase activity], in Lung (PMID 24368942)
- Dietary Carbohydrates inhibits the reaction [sodium arsenite affects negative regulation of superoxide dismutase activity], in Kidney (PMID 24368942)
- eleostearic acid inhibits the reaction [sodium arsenite affects negative regulation of superoxide dismutase activity], in Plasma (PMID 20851731)
- eleostearic acid inhibits the reaction [sodium arsenite affects negative regulation of superoxide dismutase activity], in Liver (PMID 20851731)
- eleostearic acid inhibits the reaction [sodium arsenite affects negative regulation of superoxide dismutase activity], in Erythrocytes (PMID 20851731)
- Melatonin inhibits the reaction [sodium arsenite affects negative regulation of superoxide dismutase activity], in Liver (PMID 16931443)
- Melatonin inhibits the reaction [sodium arsenite affects negative regulation of superoxide dismutase activity], in Kidney (PMID 16931443)
- monoisoamyl-2,3-dimercaptosuccinate inhibits the reaction [sodium arsenite affects negative regulation of superoxide dismutase activity], in Hippocampus (PMID 23644418)
- monoisoamyl-2,3-dimercaptosuccinate inhibits the reaction [sodium arsenite affects negative regulation of superoxide dismutase activity], in Cerebral Cortex (PMID 23644418)
- monoisoamyl-2,3-dimercaptosuccinate inhibits the reaction [sodium arsenite affects negative regulation of superoxide dismutase activity], in Cerebellum (PMID 23644418)
- p-coumaric acid inhibits the reaction [sodium arsenite affects negative regulation of superoxide dismutase activity], in Heart (PMID 23194016)
- punicic acid inhibits the reaction [sodium arsenite affects negative regulation of superoxide dismutase activity], in Liver (PMID 20851731)
- punicic acid inhibits the reaction [sodium arsenite affects negative regulation of superoxide dismutase activity], in Plasma (PMID 20851731)
- punicic acid inhibits the reaction [sodium arsenite affects negative regulation of superoxide dismutase activity], in Erythrocytes (PMID 20851731)
- sodium arsenite affects negative regulation of superoxide dismutase activity, in Liver (PMID 16931443, 20851731, 23603382)
- sodium arsenite affects negative regulation of superoxide dismutase activity, in Hippocampus (PMID 23644418)
- sodium arsenite affects negative regulation of superoxide dismutase activity, in Cerebral Cortex (PMID 23644418)
- sodium arsenite affects negative regulation of superoxide dismutase activity, in Cerebellum (PMID 23644418)
- sodium arsenite affects negative regulation of superoxide dismutase activity, in Heart (PMID 23194016, 24368942)
- sodium arsenite affects negative regulation of superoxide dismutase activity, in Kidney (PMID 10996542, 16931443, 19672740)
- sodium arsenite affects negative regulation of superoxide dismutase activity, in Plasma (PMID 20851731)
- sodium arsenite affects negative regulation of superoxide dismutase activity, in Erythrocytes (PMID 20851731)
- sodium arsenite affects negative regulation of superoxide dismutase activity, in Hepatocytes, Cell Line (PMID 20028703)
- sodium arsenite affects negative regulation of superoxide dismutase activity, in Lung (PMID 24368942)
- sodium arsenite results in increased negative regulation of superoxide dismutase activity, in Testis (PMID 29214690)
- sodium arsenite results in increased negative regulation of superoxide dismutase activity, in Epididymis (PMID 29214690)
- sodium arsenite results in increased negative regulation of superoxide dismutase activity, in Uterus (PMID 31429093)
- sodium arsenite results in increased negative regulation of superoxide dismutase activity, in Liver (PMID 38897041)
- Taurine inhibits the reaction [sodium arsenite affects negative regulation of superoxide dismutase activity], in Kidney (PMID 19672740)
- Thioctic Acid inhibits the reaction [sodium arsenite results in increased negative regulation of superoxide dismutase activity], in Testis (PMID 29214690)
- Thioctic Acid inhibits the reaction [sodium arsenite results in increased negative regulation of superoxide dismutase activity], in Epididymis (PMID 29214690)
- zingerone inhibits the reaction [sodium arsenite results in increased negative regulation of superoxide dismutase activity], in Liver (PMID 38897041)
- sodium arsenite results in increased negative regulation of testosterone biosynthetic process, in Testis (PMID 37757915)
- sodium arsenite results in increased negative regulation of testosterone secretion, in Serum (PMID 29214690)
- sodium arsenite results in increased negative regulation of testosterone secretion, in Heart, Blood, Serum (PMID 39354181)
- Sodium Selenite inhibits the reaction [sodium arsenite results in increased negative regulation of testosterone secretion], in Heart, Blood, Serum (PMID 39354181)
- Thioctic Acid inhibits the reaction [sodium arsenite results in increased negative regulation of testosterone secretion], in Serum (PMID 29214690)
- sodium arsenite affects negative regulation of tumor necrosis factor production, in Plasma (PMID 10216529)
- sodium arsenite inhibits the reaction [Acetaminophen affects negative regulation of tumor necrosis factor production], in Brain (PMID 24448467)
- sodium arsenite results in increased negative regulation of urine volume, in Urine (PMID 32736004)
- sodium arsenite results in increased negative regulation of vitamin D biosynthetic process, in Blood, Serum (PMID 39771102)
- Buthionine Sulfoximine promotes the reaction [[sodium arsenite results in increased abundance of arsenite] which results in decreased neuron differentiation], in Neural Stem Cells (PMID 31272005)
- [sodium arsenite results in increased abundance of arsenite] which results in decreased neuron differentiation, in Neural Stem Cells (PMID 31272005)
- Curcumin inhibits the reaction [sodium arsenite results in decreased neuron projection morphogenesis], in Hippocampus, Neurons, Cells, Cultured (PMID 29723552)
- sodium arsenite results in decreased neuron projection morphogenesis, in Hippocampus, Neurons, Cells, Cultured (PMID 29723552)
